Terpentetriene (cpd21057) in ModelSEED biochemistry

formula C20H32, charge 0, mass 272.0; SMILES C=CC(=C)CC[C@]1(C)[C@H](C)CC[C@]2(C)C(C)=CCC[C@@H]12; InChIKey DTIVNEHSCKVQIB-IYWMVGAKSA-N

Synonyms: (3R,4R,4aS,8aS)-3,4,8,8a-tetramethyl-4-(3-methylidenepent-4-en-1-yl)-1,2,3,4,4a,5,6,8a-octahydronaphthalene; ent-clerod-3,13(16),14-triene; transcleroda-3,1316),14-triene

KEGG C19814; MetaCyc CPD-10114; ChEBI 50302

Formed in:
- Terpentedienyl diphosphate => PPi + Terpentetriene (rxn16528, EC 4.2.3.36)
Consumed in:
- 3 O2 + Terpentetriene => 4 H+ + terpentecin (rxn25584)